Organism: Streptococcus pneumoniae (strain JJA)

Sub-pathway: N-acetyl-alpha-D-glucosamine 1-phosphate from alpha-D-glucosamine 6-phosphate (route II)
Step 2 of 2: Bifunctional protein GlmU, gene glmU (SPJ_0929), UniProt C1CDY3, EC 2.7.7.23, 2.3.1.157
  alpha-D-glucosamine 1-phosphate + acetyl-CoA = N-acetyl-alpha-D-glucosamine 1-phosphate + CoA + H(+) [RHEA:13725]
  N-acetyl-alpha-D-glucosamine 1-phosphate + UTP + H(+) = UDP-N-acetyl-alpha-D-glucosamine + diphosphate [RHEA:13509]
  Cofactors: Mg(2+)
  Location: Cytoplasm
  Function: Catalyzes the last two sequential reactions in the de novo biosynthetic pathway for UDP-N-acetylglucosamine (UDP-GlcNAc). The C-terminal domain catalyzes the transfer of acetyl group from acetyl coenzyme A to glucosamine-1-phosphate (GlcN-1-P) to produce N-acetylglucosamine-1-phosphate (GlcNAc-1-P), which is converted into UDP-GlcNAc by the transfer of uridine 5-monophosphate (from uridine 5-triphosphate), a reaction catalyzed by the N-terminal domain.
  Evidence for the pathway: by sequence model

Sub-pathway: UDP-N-acetyl-alpha-D-glucosamine from N-acetyl-alpha-D-glucosamine 1-phosphate
Step 1 of 1: Bifunctional protein GlmU, gene glmU (SPJ_0929), UniProt C1CDY3, EC 2.7.7.23, 2.3.1.157
  alpha-D-glucosamine 1-phosphate + acetyl-CoA = N-acetyl-alpha-D-glucosamine 1-phosphate + CoA + H(+) [RHEA:13725]
  N-acetyl-alpha-D-glucosamine 1-phosphate + UTP + H(+) = UDP-N-acetyl-alpha-D-glucosamine + diphosphate [RHEA:13509]
  Cofactors: Mg(2+)
  Location: Cytoplasm
  Function: Catalyzes the last two sequential reactions in the de novo biosynthetic pathway for UDP-N-acetylglucosamine (UDP-GlcNAc). The C-terminal domain catalyzes the transfer of acetyl group from acetyl coenzyme A to glucosamine-1-phosphate (GlcN-1-P) to produce N-acetylglucosamine-1-phosphate (GlcNAc-1-P), which is converted into UDP-GlcNAc by the transfer of uridine 5-monophosphate (from uridine 5-triphosphate), a reaction catalyzed by the N-terminal domain.
  Evidence for the pathway: by sequence model

Pathway: UDP-N-acetyl-alpha-D-glucosamine biosynthesis (nucleotide-sugar biosynthesis) in Streptococcus pneumoniae (strain JJA).
